Relations of Homo sapiens ZNF585A in Comparative Toxicogenomics Database, through Pathway Commons

ZNF585A is affected by 2-methylcholine [PMID 21179406]; N(alpha)-methyl-L-tryptophan [PMID 31054353]; benzo[a]pyrene [PMID 27901495]; butanal [PMID 26079696]; cisplatin [PMID 27392435]; dicrotophos [PMID 28302478]; doxorubicin [PMID 29803840]; nickel sulfate [PMID 22714537]; propanal [PMID 26079696]; sodium arsenite [PMID 22714537]; temozolomide [PMID 31758290]; urethane [PMID 28818685]; valproic acid [PMID 23179753, 24935251].